EC 1.3.5.3: protoporphyrinogen IX dehydrogenase (quinone) (BRENDA)
Synonyms: HemG, HemG protein, PPO, protoporphyrinogen IX dehydrogenase (menaquinone), protoporphyrinogen IX oxidase
MetaCyc pathways: 3,8-divinyl-chlorophyllide a biosynthesis II (anaerobic); heme b biosynthesis II (oxygen-independent); heme b biosynthesis V (aerobic)
BRENDA pathways: heme metabolism

Protein in Escherichia coli: studied in [Boynton 2009]; gene hemG [Moebius 2010]
Natural substrates and products in Escherichia coli: protoporphyrinogen IX + 3 menadione -> protoporphyrin IX + 3 menadiol (the enzyme enables Escherichia coli to synthesize heme in both aerobic and anaerobic environments) [Boynton 2009]; protoporphyrinogen IX + 3 menaquinone -> protoporphyrin IX + 3 menaquinol (under anaerobic conditions) [Moebius 2010]; protoporphyrinogen IX + 3 ubiquinone -> protoporphyrin IX + 3 ubiquinol (under aerobic conditions) [Moebius 2010]
Substrates and products in Escherichia coli: protoporphyrinogen IX + 3 menadione -> protoporphyrin IX + 3 menadiol (HemG is specific for protoporphyrinogen. Neither mesoporphyrinogen nor coproporphyrinogen is oxidized by HemG) [Boynton 2009]; potential electron acceptors, i.e. 2, 6-dichloroindophenol, phenazine methosulfate, menadione, and vitamin K1, respectively, directly oxidize the substrate in the absence of HemG [Moebius 2010]; protoporphyrinogen IX + 3 menaquinone -> protoporphyrin IX + 3 menaquinol [Moebius 2010]; protoporphyrinogen IX + 3 triphenyltetrazolium chloride -> protoporphyrin IX + ? (artificial electron acceptor) [Moebius 2010]; protoporphyrinogen IX + 3 ubiquinone -> protoporphyrin IX + 3 ubiquinol [Moebius 2010]
Cofactors in Escherichia coli: FMN (contains FMN) [Boynton 2009]; FMN (no direct electron transfer to a terminal oxidoreductase) [Moebius 2010]
KM in Escherichia coli: 0.00376 mM for menadione (pH 8.0, 37°C) [Boynton 2009]; 0.007 mM for protoporphyrinogen IX (pH 8.0, 37°C) [Boynton 2009]; 0.0173 mM for menaquinone (recombinant His-tagged enzyme, pH and temperature not specified in the publication) [Moebius 2010]
kcat in Escherichia coli: 0.281 s-1 for menadione (pH 8.0, 37°C) [Boynton 2009]; 0.292 s-1 for protoporphyrinogen IX (pH 8.0, 37°C) [Boynton 2009]
kcat/KM in Escherichia coli: 41.7 mM-1 s-1 for protoporphyrinogen IX (pH 8.0, 37°C) [Boynton 2009]; 74.73 mM-1 s-1 for menadione (pH 8.0, 37°C) [Boynton 2009]
Specific activity in Escherichia coli: 0.0000042 µmol/min/mg (membrane associated enzyme with substrates protoporphyrinogen IX and triphenyltetrazolium chloride, pH and temperature not specified in the publication) [Moebius 2010]
Function in Escherichia coli: detailed model of heme biosynthesis coupled energy generation, overview [Moebius 2010]; physiological function (the FMN enzyme protoporphyrinogen IX oxidase (HemG) of Escherichia coli abstracts six electrons from its substrate and transfers them via ubiquinone, cytochrome bo3 and cytochrome bd oxidase to oxygen. Under anaerobic conditions electrons are transferred via menaquinone, fumarate and nitrate reductase. Cytochrome bo3 , cytochrome bd, and nitrate reductase contribute to the proton motive force that drives ATP formation) [Moebius 2010]
Localisation in Escherichia coli: membrane (associated) [Moebius 2010]
Variants in Escherichia coli: Escherichia coli strain SASX38 lacks functional protoporphyrinogen IX dehydrogenase activity and is reported to be deficient in HemG. Sequence analysis of the SASX38 hemG gene reveals a deletion from nucleotide 152 to 470. This results in a predicted HemG protein that remains in frame but lacks 106 internal amino acids, including the long chain insert loop [Boynton 2009]; four electron transport chains from HemG via diverse quinones to cytochrome bo3, cytochrome bd, nitrate reductase, and fumarate reductase were reconstituted in vitro from purified components, overview [Moebius 2010]
Subunits in Escherichia coli: tetramer (4 * 22000, SDS-PAGE) [Boynton 2009]; tetramer (4 * 22500, calculated from sequence) [Boynton 2009]; hexamer [Moebius 2010]
Molecular weight in Escherichia coli: 22000 Da (4 * 22000, SDS-PAGE) [Boynton 2009]; 22500 Da (4 * 22500, calculated from sequence) [Boynton 2009]; 108000 Da (gel filtration) [Boynton 2009]; 150000 Da (recombinant enzyme, gel filtration) [Moebius 2010]
pH optimum in Escherichia coli: 8 (assay at) [Boynton 2009]
Temperature optimum in Escherichia coli: 37 °C (assay at) [Boynton 2009]
Cloning in Escherichia coli: gene hemG, expression of His-tagged enzyme in Bacillus megaterium [Moebius 2010]
Purification in Escherichia coli: six histidine-tagged recombinant protein [Boynton 2009]; native enzyme solubilized from membranes by anion exchange chromatography, recombinant His-tagged enzyme from Bacillus megaterium byy affinity chromatography and gel filtration. Removal of the fused His-tag via protease digestion does not change the catalytic properties [Moebius 2010]
Names used in Escherichia coli: HemG protein [Boynton 2009]; HemG [Moebius 2010]; PPO [Moebius 2010]; protoporphyrinogen IX oxidase [Moebius 2010]

Protein in Chlamydomonas reinhardtii: studied in [Brzezowski 2019]
Natural substrates and products in Chlamydomonas reinhardtii: protoporphyrinogen IX + 3 plastoquinone -> protoporphyrin IX + 3 plastoquinol [Brzezowski 2019]
Cofactors in Chlamydomonas reinhardtii: FAD [Brzezowski 2019]
Inhibitors (-) in Chlamydomonas reinhardtii: oxyfluorfen [Brzezowski 2019]
Localisation in Chlamydomonas reinhardtii: chloroplast [Brzezowski 2019]
Subunits in Chlamydomonas reinhardtii: x * 55000, SDS-PAGE [Brzezowski 2019]
Names used in Chlamydomonas reinhardtii: PPOX [Brzezowski 2019]; PPX [Brzezowski 2019]; PPX1 [Brzezowski 2019]; protogen oxidase [Brzezowski 2019]; protoporphyrinogen IX oxidase [Brzezowski 2019]

References:
[Boynton 2009] Boynton, T.O.; Daugherty, L.E.; Dailey, T.A.; Dailey, HA. Identification of Escherichia coli HemG as a novel, menadione-dependent flavodoxin with protoporphyrinogen oxidase activity (2009), Biochemistry, 48, 6705-6711.
[Moebius 2010] Moebius, K.; Arias-Cartin, R.; Breckau, D.; Haennig, A.L.; Riedmann, K.; Biedendieck, R.; Schroeder, S.; Becher, D.; Magalon, A.; Moser, J.; Jahn, M.; Jahn, D. Heme biosynthesis is coupled to electron transport chains for energy generation (2010), Proc. Natl. Acad. Sci. USA, 107, 10436-10441.
[Brzezowski 2019] Brzezowski, P.; Ksas, B.; Havaux, M.; Grimm, B.; Chazaux, M.; Peltier, G.; Johnson, X.; Alric, J. The function of protoporphyrinogen IX oxidase in chlorophyll biosynthesis requires oxidised plastoquinone in Chlamydomonas reinhardtii (2019), Commun. Biol., 2, 159 .